Pathway figure: Inhibition of Metastatic Hepatocarcinoma by Combined Chemotherapy with Silencing VEGF/VEGFR2 Genes through a GalNAc-Modified Integrated Therapeutic System
Paper: Inhibition of Metastatic Hepatocarcinoma by Combined Chemotherapy with Silencing VEGF/VEGFR2 Genes through a GalNAc-Modified Integrated Therapeutic System. Xunan Li, et al. Molecules. 2022 Apr;27(7):2082. PMC9000533, SF1

Caption: Illustration of the preparation and the anti-metastatic HCC strategy of GalNAc-modified AHPMA and DMAEMA-based polymeric micelles carried with gene/chemotherapy through the VEGF/VEGFR signaling pathway.
